perfluorooctane sulfonic acid (part 3 of 39)
Mus musculus, Comparative Toxicogenomics Database, MeSH C076994

- [perfluorooctane sulfonic acid co-treated with Inulin] results in increased expression of ALDH3A2 mRNA (PMID 36331819)
- [perfluorooctane sulfonic acid co-treated with Pectins] results in increased expression of ALDH3A2 mRNA (PMID 36331819)
- [perfluorooctane sulfonic acid co-treated with Cellulose] results in increased expression of ALDH3B1 mRNA (PMID 36331819)
- [perfluorooctane sulfonic acid co-treated with Inulin] results in increased expression of ALDH4A1 mRNA (PMID 36331819)
- [perfluorooctane sulfonic acid co-treated with Cellulose] results in increased expression of ALDH5A1 mRNA (PMID 36331819)
- [perfluorooctane sulfonic acid co-treated with Inulin] results in increased expression of ALDH6A1 mRNA (PMID 36331819)
- [perfluorooctane sulfonic acid co-treated with Pectins] results in increased expression of ALDH6A1 mRNA (PMID 36331819)
- [perfluorooctane sulfonic acid co-treated with Cellulose] results in increased expression of ALDH7A1 mRNA (PMID 36331819)
- [perfluorooctane sulfonic acid co-treated with Inulin] results in increased expression of ALDH7A1 mRNA (PMID 36331819)
- [perfluorooctane sulfonic acid co-treated with Pectins] results in increased expression of ALDH7A1 mRNA (PMID 36331819)
- [perfluorooctane sulfonic acid co-treated with Cellulose] results in increased expression of ALDH9A1 mRNA (PMID 36331819)
- [perfluorooctane sulfonic acid co-treated with Inulin] results in increased expression of ALDH9A1 mRNA (PMID 36331819)
- [perfluorooctane sulfonic acid co-treated with Pectins] results in increased expression of ALDH9A1 mRNA (PMID 36331819)
- [perfluorooctane sulfonic acid co-treated with Cellulose] results in increased expression of ALDOA mRNA (PMID 36331819)
- [perfluorooctane sulfonic acid co-treated with Pectins] results in increased expression of ALDOA mRNA (PMID 36331819)
- [perfluorooctane sulfonic acid co-treated with Inulin] results in decreased expression of ALDOB mRNA (PMID 36331819)
- [perfluorooctane sulfonic acid co-treated with Cellulose] results in increased expression of ALG2 mRNA (PMID 36331819)
- [perfluorooctane sulfonic acid co-treated with Cellulose] results in increased expression of ALG3 mRNA (PMID 36331819)
- [perfluorooctane sulfonic acid co-treated with Cellulose] results in increased expression of ALG5 mRNA (PMID 36331819)
- [perfluorooctane sulfonic acid co-treated with Inulin] results in increased expression of ALG5 mRNA (PMID 36331819)
- [perfluorooctane sulfonic acid co-treated with Cellulose] results in increased expression of ALG8 mRNA (PMID 36331819)
- [perfluorooctane sulfonic acid co-treated with Cellulose] results in increased expression of ALG9 mRNA (PMID 36331819)
- [perfluorooctane sulfonic acid co-treated with Inulin] results in increased expression of ALG9 mRNA (PMID 36331819)
- [perfluorooctane sulfonic acid co-treated with Pectins] results in increased expression of ALG9 mRNA (PMID 36331819)
- [perfluorooctane sulfonic acid co-treated with Cellulose] results in increased expression of ALKBH3 mRNA (PMID 36331819)
- [perfluorooctane sulfonic acid co-treated with Pectins] results in decreased expression of ALKBH4 mRNA (PMID 36331819)
- [perfluorooctane sulfonic acid co-treated with Cellulose] results in decreased expression of ALKBH5 mRNA (PMID 36331819)
- [perfluorooctane sulfonic acid co-treated with Cellulose] results in increased expression of ALKBH6 mRNA (PMID 36331819)
- [perfluorooctane sulfonic acid co-treated with Cellulose] results in decreased expression of ALPK1 mRNA (PMID 36331819)
- [perfluorooctane sulfonic acid co-treated with Cellulose] results in increased expression of ALPL mRNA (PMID 36331819)
- [perfluorooctane sulfonic acid co-treated with Inulin] results in increased expression of ALPL mRNA (PMID 36331819)
- [perfluorooctane sulfonic acid co-treated with Pectins] results in increased expression of ALPL mRNA (PMID 36331819)
- [perfluorooctane sulfonic acid co-treated with Cellulose] results in decreased expression of ALS2 mRNA (PMID 36331819)
- [perfluorooctane sulfonic acid co-treated with Pectins] results in decreased expression of ALS2 mRNA (PMID 36331819)
- [perfluorooctane sulfonic acid co-treated with Pectins] results in decreased expression of ALYREF mRNA (PMID 36331819)
- [perfluorooctane sulfonic acid co-treated with Cellulose] results in decreased expression of AMACR mRNA (PMID 36331819)
- [perfluorooctane sulfonic acid co-treated with Inulin] results in decreased expression of AMDHD1 mRNA (PMID 36331819)
- [perfluorooctane sulfonic acid co-treated with Pectins] results in decreased expression of AMDHD1 mRNA (PMID 36331819)
- [perfluorooctane sulfonic acid co-treated with Cellulose] results in increased expression of AMDHD2 mRNA (PMID 36331819)
- [perfluorooctane sulfonic acid co-treated with Inulin] results in increased expression of AMDHD2 mRNA (PMID 36331819)
- [perfluorooctane sulfonic acid co-treated with Cellulose] results in decreased expression of AMFR mRNA (PMID 36331819)
- [perfluorooctane sulfonic acid co-treated with Cellulose] results in increased expression of AMHR2 mRNA (PMID 36331819)
- [perfluorooctane sulfonic acid co-treated with Cellulose] results in decreased expression of AMIGO1 mRNA (PMID 36331819)
- [perfluorooctane sulfonic acid co-treated with Pectins] results in decreased expression of AMIGO1 mRNA (PMID 36331819)
- [perfluorooctane sulfonic acid co-treated with Cellulose] results in decreased expression of AMIGO3 mRNA (PMID 36331819)
- [perfluorooctane sulfonic acid co-treated with Pectins] results in decreased expression of AMMECR1 mRNA (PMID 36331819)
- [perfluorooctane sulfonic acid co-treated with Cellulose] results in increased expression of AMN mRNA (PMID 36331819)
- [perfluorooctane sulfonic acid co-treated with Pectins] results in increased expression of AMN mRNA (PMID 36331819)
- [perfluorooctane sulfonic acid co-treated with Cellulose] results in increased expression of AMN1 mRNA (PMID 36331819)
- [perfluorooctane sulfonic acid co-treated with Inulin] results in increased expression of AMN1 mRNA (PMID 36331819)
- [perfluorooctane sulfonic acid co-treated with Cellulose] results in increased expression of AMOT mRNA (PMID 36331819)
- [perfluorooctane sulfonic acid co-treated with Cellulose] results in decreased expression of AMY1 mRNA (PMID 36331819)
- [perfluorooctane sulfonic acid co-treated with Inulin] results in decreased expression of AMY1 mRNA (PMID 36331819)
- [perfluorooctane sulfonic acid co-treated with Pectins] results in decreased expression of AMY1 mRNA (PMID 36331819)
- [perfluorooctane sulfonic acid co-treated with Cellulose] results in increased expression of AMZ2 mRNA (PMID 36331819)
- [perfluorooctane sulfonic acid co-treated with Cellulose] results in increased expression of ANAPC10 mRNA (PMID 36331819)
- [perfluorooctane sulfonic acid co-treated with Cellulose] results in increased expression of ANAPC13 mRNA (PMID 36331819)
- [perfluorooctane sulfonic acid co-treated with Cellulose] results in increased expression of ANAPC16 mRNA (PMID 36331819)
- [perfluorooctane sulfonic acid co-treated with Cellulose] results in decreased expression of ANG mRNA (PMID 36331819)
- [perfluorooctane sulfonic acid co-treated with Inulin] results in decreased expression of ANG mRNA (PMID 36331819)
- [perfluorooctane sulfonic acid co-treated with Pectins] results in decreased expression of ANG mRNA (PMID 36331819)
- [perfluorooctane sulfonic acid co-treated with Inulin] results in decreased expression of ANGPT1 mRNA (PMID 36331819)
- [perfluorooctane sulfonic acid co-treated with Cellulose] results in increased expression of ANGPT2 mRNA (PMID 36331819)
- [perfluorooctane sulfonic acid co-treated with Pectins] results in increased expression of ANGPT2 mRNA (PMID 36331819)
- [perfluorooctane sulfonic acid co-treated with Inulin] results in decreased expression of ANGPTL2 mRNA (PMID 36331819)
- [perfluorooctane sulfonic acid co-treated with Cellulose] results in increased expression of ANGPTL3 mRNA (PMID 36331819)
- [perfluorooctane sulfonic acid co-treated with Inulin] results in increased expression of ANGPTL3 mRNA (PMID 36331819)
- [perfluorooctane sulfonic acid co-treated with Pectins] results in increased expression of ANGPTL3 mRNA (PMID 36331819)
- [perfluorooctane sulfonic acid co-treated with Cellulose] results in decreased expression of ANGPTL4 mRNA (PMID 36331819)
- [perfluorooctane sulfonic acid co-treated with Pectins] results in decreased expression of ANK mRNA (PMID 36331819)
- [perfluorooctane sulfonic acid co-treated with Cellulose] results in increased expression of ANK3 mRNA (PMID 36331819)
- [perfluorooctane sulfonic acid co-treated with Pectins] results in increased expression of ANK3 mRNA (PMID 36331819)
- [perfluorooctane sulfonic acid co-treated with Cellulose] results in decreased expression of ANKIB1 mRNA (PMID 36331819)
- [perfluorooctane sulfonic acid co-treated with Cellulose] results in increased expression of ANKRD10 mRNA (PMID 36331819)
- [perfluorooctane sulfonic acid co-treated with Cellulose] results in decreased expression of ANKRD13A mRNA (PMID 36331819)
- [perfluorooctane sulfonic acid co-treated with Pectins] results in decreased expression of ANKRD2 mRNA (PMID 36331819)
- [perfluorooctane sulfonic acid co-treated with Cellulose] results in decreased expression of ANKRD33B mRNA (PMID 36331819)
- [perfluorooctane sulfonic acid co-treated with Pectins] results in increased expression of ANKRD40CL mRNA (PMID 36331819)
- [perfluorooctane sulfonic acid co-treated with Cellulose] results in decreased expression of ANKRD46 mRNA (PMID 36331819)
- [perfluorooctane sulfonic acid co-treated with Cellulose] results in decreased expression of ANKRD50 mRNA (PMID 36331819)
- [perfluorooctane sulfonic acid co-treated with Cellulose] results in decreased expression of ANKRD52 mRNA (PMID 36331819)
- [perfluorooctane sulfonic acid co-treated with Cellulose] results in decreased expression of ANKS1 mRNA (PMID 36331819)
- [perfluorooctane sulfonic acid co-treated with Pectins] results in decreased expression of ANKS1 mRNA (PMID 36331819)
- [perfluorooctane sulfonic acid co-treated with Cellulose] results in decreased expression of ANKS3 mRNA (PMID 36331819)
- [perfluorooctane sulfonic acid co-treated with Pectins] results in decreased expression of ANKS3 mRNA (PMID 36331819)
- [perfluorooctane sulfonic acid co-treated with Cellulose] results in increased expression of ANKS6 mRNA (PMID 36331819)
- [perfluorooctane sulfonic acid co-treated with Cellulose] results in decreased expression of ANKZF1 mRNA (PMID 36331819)
- [perfluorooctane sulfonic acid co-treated with Inulin] results in decreased expression of ANO1 mRNA (PMID 36331819)
- [perfluorooctane sulfonic acid co-treated with Cellulose] results in increased expression of ANO10 mRNA (PMID 36331819)
- [perfluorooctane sulfonic acid co-treated with Pectins] results in increased expression of ANO10 mRNA (PMID 36331819)
- [perfluorooctane sulfonic acid co-treated with Inulin] results in decreased expression of ANO8 mRNA (PMID 36331819)
- [perfluorooctane sulfonic acid co-treated with Cellulose] results in increased expression of ANP32A mRNA (PMID 36331819)
- [perfluorooctane sulfonic acid co-treated with Cellulose] results in increased expression of ANP32B mRNA (PMID 36331819)
- [perfluorooctane sulfonic acid co-treated with Cellulose] results in increased expression of ANPEP mRNA (PMID 36331819)
- [perfluorooctane sulfonic acid co-treated with Inulin] results in increased expression of ANPEP mRNA (PMID 36331819)
- [perfluorooctanoic acid co-treated with perfluorooctane sulfonic acid co-treated with perfluoro-n-nonanoic acid co-treated with perfluorohexanesulfonic acid co-treated with ammonium 2,3,3,3-tetrafluoro-2-(heptafluoropropoxy)-propanoate] results in decreased expression of ANPEP mRNA (PMID 36270329)
- [perfluorooctane sulfonic acid co-treated with Cellulose] results in increased expression of ANTXR2 mRNA (PMID 36331819)
- [perfluorooctane sulfonic acid co-treated with Inulin] results in increased expression of ANTXR2 mRNA (PMID 36331819)
- [perfluorooctane sulfonic acid co-treated with Pectins] results in increased expression of ANTXR2 mRNA (PMID 36331819)
- [perfluorooctane sulfonic acid co-treated with Inulin] results in decreased expression of ANXA1 mRNA (PMID 36331819)
- [perfluorooctane sulfonic acid co-treated with Pectins] results in increased expression of ANXA1 mRNA (PMID 36331819)
- [perfluorooctane sulfonic acid co-treated with Cellulose] results in decreased expression of ANXA11 mRNA (PMID 36331819)
- [perfluorooctane sulfonic acid co-treated with Cellulose] results in increased expression of ANXA13 mRNA (PMID 36331819)
- [perfluorooctane sulfonic acid co-treated with Inulin] results in increased expression of ANXA13 mRNA (PMID 36331819)
- [perfluorooctane sulfonic acid co-treated with Pectins] results in increased expression of ANXA13 mRNA (PMID 36331819)
- [perfluorooctane sulfonic acid co-treated with Cellulose] results in increased expression of ANXA2 mRNA (PMID 36331819)
- [perfluorooctane sulfonic acid co-treated with Pectins] results in increased expression of ANXA2 mRNA (PMID 36331819)
- [perfluorooctane sulfonic acid co-treated with Inulin] results in decreased expression of ANXA3 mRNA (PMID 36331819)
- [perfluorooctane sulfonic acid co-treated with Cellulose] results in increased expression of ANXA4 mRNA (PMID 36331819)
- [perfluorooctane sulfonic acid co-treated with Cellulose] results in increased expression of ANXA5 mRNA (PMID 36331819)
- [perfluorooctane sulfonic acid co-treated with Pectins] results in increased expression of ANXA5 mRNA (PMID 36331819)
- [perfluorooctane sulfonic acid co-treated with Cellulose] results in increased expression of ANXA6 mRNA (PMID 36331819)
- [perfluorooctane sulfonic acid co-treated with Inulin] results in increased expression of ANXA6 mRNA (PMID 36331819)
- [perfluorooctane sulfonic acid co-treated with Cellulose] results in increased expression of ANXA7 mRNA (PMID 36331819)
- [perfluorooctane sulfonic acid co-treated with Inulin] results in increased expression of ANXA7 mRNA (PMID 36331819)
- [perfluorooctane sulfonic acid co-treated with Pectins] results in increased expression of ANXA7 mRNA (PMID 36331819)
- [perfluorooctane sulfonic acid co-treated with Cellulose] results in increased expression of AOAH mRNA (PMID 36331819)
- [perfluorooctane sulfonic acid co-treated with Cellulose] results in increased expression of AOX1 mRNA (PMID 36331819)
- [perfluorooctane sulfonic acid co-treated with Inulin] results in increased expression of AOX1 mRNA (PMID 36331819)
- [perfluorooctane sulfonic acid co-treated with Pectins] results in increased expression of AOX1 mRNA (PMID 36331819)
- [perfluorooctane sulfonic acid co-treated with Cellulose] results in decreased expression of AOX3 mRNA (PMID 36331819)
- [perfluorooctane sulfonic acid co-treated with Inulin] results in decreased expression of AOX3 mRNA (PMID 36331819)
- [perfluorooctane sulfonic acid co-treated with Pectins] results in decreased expression of AOX3 mRNA (PMID 36331819)
- [perfluorooctane sulfonic acid co-treated with Pectins] results in increased expression of AP1AR mRNA (PMID 36331819)
- [perfluorooctane sulfonic acid co-treated with Cellulose] results in decreased expression of AP1G1 mRNA (PMID 36331819)
- [perfluorooctane sulfonic acid co-treated with Inulin] results in decreased expression of AP1G1 mRNA (PMID 36331819)
- [perfluorooctane sulfonic acid co-treated with Cellulose] results in increased expression of AP1S1 mRNA (PMID 36331819)
- [perfluorooctane sulfonic acid co-treated with Cellulose] results in increased expression of AP1S2 mRNA (PMID 36331819)
- [perfluorooctane sulfonic acid co-treated with Cellulose] results in increased expression of AP3B1 mRNA (PMID 36331819)
- [perfluorooctane sulfonic acid co-treated with Cellulose] results in decreased expression of AP3D1 mRNA (PMID 36331819)
- [perfluorooctane sulfonic acid co-treated with Inulin] results in decreased expression of AP3D1 mRNA (PMID 36331819)
- [perfluorooctane sulfonic acid co-treated with Inulin] results in increased expression of AP3S1 mRNA (PMID 36331819)
- [perfluorooctane sulfonic acid co-treated with Pectins] results in increased expression of AP3S1 mRNA (PMID 36331819)
- [perfluorooctane sulfonic acid co-treated with Cellulose] results in increased expression of AP3S2 mRNA (PMID 36331819)
- [perfluorooctane sulfonic acid co-treated with Pectins] results in increased expression of AP3S2 mRNA (PMID 36331819)
- [perfluorooctane sulfonic acid co-treated with Inulin] results in decreased expression of AP4S1 mRNA (PMID 36331819)
- [perfluorooctane sulfonic acid co-treated with Cellulose] results in increased expression of APBB1IP mRNA (PMID 36331819)
- [perfluorooctane sulfonic acid co-treated with Pectins] results in decreased expression of APC mRNA (PMID 36331819)
- [perfluorooctane sulfonic acid co-treated with Cellulose] results in decreased expression of APEX2 mRNA (PMID 36331819)
- [perfluorooctane sulfonic acid co-treated with Inulin] results in decreased expression of APEX2 mRNA (PMID 36331819)
- [perfluorooctane sulfonic acid co-treated with Cellulose] results in decreased expression of APOA1 mRNA (PMID 36331819)
- [perfluorooctane sulfonic acid co-treated with Inulin] results in decreased expression of APOA1 mRNA (PMID 36331819)
- [perfluorooctane sulfonic acid co-treated with Pectins] results in decreased expression of APOA1 mRNA (PMID 36331819)
- [perfluorooctane sulfonic acid co-treated with Cellulose] results in decreased expression of APOA4 mRNA (PMID 36331819)
- [perfluorooctane sulfonic acid co-treated with Inulin] results in decreased expression of APOA4 mRNA (PMID 36331819)
- [perfluorooctane sulfonic acid co-treated with Pectins] results in decreased expression of APOA4 mRNA (PMID 36331819)
- [perfluorooctane sulfonic acid co-treated with Cellulose] results in decreased expression of APOA5 mRNA (PMID 36331819)
- [perfluorooctane sulfonic acid co-treated with Inulin] results in decreased expression of APOA5 mRNA (PMID 36331819)
- [perfluorooctane sulfonic acid co-treated with Pectins] results in decreased expression of APOA5 mRNA (PMID 36331819)
- [perfluorooctane sulfonic acid co-treated with Cellulose] results in decreased expression of APOB mRNA (PMID 36331819)
- [perfluorooctane sulfonic acid co-treated with Inulin] results in decreased expression of APOB mRNA (PMID 36331819)
- [perfluorooctane sulfonic acid co-treated with Pectins] results in decreased expression of APOB mRNA (PMID 36331819)
- [perfluorooctane sulfonic acid co-treated with Inulin] results in decreased expression of APOBEC3 mRNA (PMID 36331819)
- [perfluorooctane sulfonic acid co-treated with Cellulose] results in decreased expression of APOC3 mRNA (PMID 36331819)
- [perfluorooctane sulfonic acid co-treated with Cellulose] results in decreased expression of APOF mRNA (PMID 36331819)
- [perfluorooctane sulfonic acid co-treated with Inulin] results in decreased expression of APOF mRNA (PMID 36331819)
- [perfluorooctane sulfonic acid co-treated with Pectins] results in decreased expression of APOF mRNA (PMID 36331819)
- [perfluorooctane sulfonic acid co-treated with Cellulose] results in decreased expression of APOH mRNA (PMID 36331819)
- [perfluorooctane sulfonic acid co-treated with Pectins] results in decreased expression of APOH mRNA (PMID 36331819)
- [perfluorooctane sulfonic acid co-treated with Cellulose] results in decreased expression of APOL9A mRNA (PMID 36331819)
- [perfluorooctane sulfonic acid co-treated with Pectins] results in decreased expression of APOL9A mRNA (PMID 36331819)
- [perfluorooctane sulfonic acid co-treated with Pectins] results in decreased expression of APOL9B mRNA (PMID 36331819)
- [perfluorooctane sulfonic acid co-treated with Cellulose] results in decreased expression of APOM mRNA (PMID 36331819)
- [perfluorooctane sulfonic acid co-treated with Inulin] results in decreased expression of APOM mRNA (PMID 36331819)
- [perfluorooctane sulfonic acid co-treated with Pectins] results in decreased expression of APOM mRNA (PMID 36331819)
- [perfluorooctane sulfonic acid co-treated with Cellulose] results in decreased expression of APON mRNA (PMID 36331819)
- [perfluorooctane sulfonic acid co-treated with Inulin] results in decreased expression of APON mRNA (PMID 36331819)
- [perfluorooctane sulfonic acid co-treated with Pectins] results in decreased expression of APON mRNA (PMID 36331819)
- [perfluorooctane sulfonic acid co-treated with Cellulose] results in increased expression of APOO mRNA (PMID 36331819)
- [perfluorooctane sulfonic acid co-treated with Pectins] results in increased expression of APOO mRNA (PMID 36331819)
- [perfluorooctane sulfonic acid co-treated with Cellulose] results in increased expression of APOOL mRNA (PMID 36331819)
- [perfluorooctane sulfonic acid co-treated with Inulin] results in increased expression of APOOL mRNA (PMID 36331819)
- [perfluorooctane sulfonic acid co-treated with Pectins] results in increased expression of APOOL mRNA (PMID 36331819)
- [perfluorooctane sulfonic acid co-treated with Cellulose] results in increased expression of APP mRNA (PMID 36331819)
- [perfluorooctane sulfonic acid co-treated with Inulin] results in decreased expression of APP mRNA (PMID 36331819)
- [perfluorooctane sulfonic acid co-treated with Pectins] results in decreased expression of APP mRNA (PMID 36331819)
- [perfluorooctane sulfonic acid co-treated with Cellulose] results in decreased expression of APPL1 mRNA (PMID 36331819)
- [perfluorooctane sulfonic acid co-treated with Cellulose] results in increased expression of APRT mRNA (PMID 36331819)
- [perfluorooctane sulfonic acid co-treated with Inulin] results in increased expression of APRT mRNA (PMID 36331819)
- [perfluorooctane sulfonic acid co-treated with Pectins] results in increased expression of APRT mRNA (PMID 36331819)
- [perfluorooctane sulfonic acid co-treated with Cellulose] results in increased expression of APTX mRNA (PMID 36331819)
- [perfluorooctane sulfonic acid co-treated with Pectins] results in increased expression of APTX mRNA (PMID 36331819)
- [perfluorooctane sulfonic acid co-treated with Cellulose] results in decreased expression of AQP1 mRNA (PMID 36331819)
- [perfluorooctane sulfonic acid co-treated with Cellulose] results in increased expression of AQP3 mRNA (PMID 36331819)
- [perfluorooctane sulfonic acid co-treated with Inulin] results in decreased expression of AQP4 mRNA (PMID 36331819)
- [perfluorooctane sulfonic acid co-treated with Cellulose] results in increased expression of AQP7 mRNA (PMID 36331819)
- [perfluorooctane sulfonic acid co-treated with Pectins] results in increased expression of AQP7 mRNA (PMID 36331819)
- [perfluorooctane sulfonic acid co-treated with Cellulose] results in decreased expression of AQP9 mRNA (PMID 36331819)
- [perfluorooctane sulfonic acid co-treated with Pectins] results in decreased expression of AQP9 mRNA (PMID 36331819)
- [perfluorooctane sulfonic acid co-treated with Inulin] results in increased expression of AR mRNA (PMID 36331819)
- [perfluorooctane sulfonic acid co-treated with Cellulose] results in decreased expression of ARAP1 mRNA (PMID 36331819)
- [perfluorooctane sulfonic acid co-treated with Pectins] results in decreased expression of ARAP3 mRNA (PMID 36331819)
- [perfluorooctane sulfonic acid co-treated with Inulin] results in decreased expression of ARCN1 mRNA (PMID 36331819)
- [perfluorooctane sulfonic acid co-treated with Pectins] results in decreased expression of ARCN1 mRNA (PMID 36331819)
- [perfluorooctane sulfonic acid co-treated with Cellulose] results in increased expression of AREG mRNA (PMID 36331819)
- [perfluorooctane sulfonic acid co-treated with Inulin] results in increased expression of AREL1 mRNA (PMID 36331819)
- [perfluorooctane sulfonic acid co-treated with Inulin] results in decreased expression of ARF4 mRNA (PMID 36331819)
- [perfluorooctane sulfonic acid co-treated with Inulin] results in decreased expression of ARF6 mRNA (PMID 36331819)
- [perfluorooctane sulfonic acid co-treated with Cellulose] results in decreased expression of ARFGAP2 mRNA (PMID 36331819)
- [perfluorooctane sulfonic acid co-treated with Cellulose] results in increased expression of ARFGAP3 mRNA (PMID 36331819)
- [perfluorooctane sulfonic acid co-treated with Cellulose] results in decreased expression of ARGLU1 mRNA (PMID 36331819)
- [perfluorooctane sulfonic acid co-treated with Cellulose] results in increased expression of ARHGAP15OS mRNA (PMID 36331819)
- [perfluorooctane sulfonic acid co-treated with Cellulose] results in increased expression of ARHGAP22 mRNA (PMID 36331819)
- [perfluorooctane sulfonic acid co-treated with Cellulose] results in decreased expression of ARHGAP23 mRNA (PMID 36331819)
- [perfluorooctane sulfonic acid co-treated with Pectins] results in decreased expression of ARHGAP24 mRNA (PMID 36331819)
- [perfluorooctane sulfonic acid co-treated with Cellulose] results in increased expression of ARHGAP25 mRNA (PMID 36331819)
- [perfluorooctane sulfonic acid co-treated with Cellulose] results in decreased expression of ARHGAP26 mRNA (PMID 36331819)
- [perfluorooctane sulfonic acid co-treated with Pectins] results in decreased expression of ARHGAP26 mRNA (PMID 36331819)
- [perfluorooctane sulfonic acid co-treated with Cellulose] results in increased expression of ARHGAP27 mRNA (PMID 36331819)
- [perfluorooctane sulfonic acid co-treated with Cellulose] results in decreased expression of ARHGAP29 mRNA (PMID 36331819)
- [perfluorooctane sulfonic acid co-treated with Pectins] results in decreased expression of ARHGAP32 mRNA (PMID 36331819)
- [perfluorooctane sulfonic acid co-treated with Cellulose] results in decreased expression of ARHGAP35 mRNA (PMID 36331819)
- [perfluorooctane sulfonic acid co-treated with Pectins] results in decreased expression of ARHGAP35 mRNA (PMID 36331819)
- [perfluorooctane sulfonic acid co-treated with Cellulose] results in decreased expression of ARHGAP42 mRNA (PMID 36331819)
- [perfluorooctane sulfonic acid co-treated with Inulin] results in decreased expression of ARHGAP42 mRNA (PMID 36331819)
- [perfluorooctane sulfonic acid co-treated with Cellulose] results in increased expression of ARHGDIA mRNA (PMID 36331819)
- [perfluorooctane sulfonic acid co-treated with Inulin] results in increased expression of ARHGDIA mRNA (PMID 36331819)
- [perfluorooctane sulfonic acid co-treated with Pectins] results in increased expression of ARHGDIA mRNA (PMID 36331819)
- [perfluorooctane sulfonic acid co-treated with Cellulose] results in decreased expression of ARHGEF10L mRNA (PMID 36331819)
- [perfluorooctane sulfonic acid co-treated with Pectins] results in decreased expression of ARHGEF10L mRNA (PMID 36331819)
- [perfluorooctane sulfonic acid co-treated with Cellulose] results in increased expression of ARHGEF16 mRNA (PMID 36331819)
- [perfluorooctane sulfonic acid co-treated with Pectins] results in increased expression of ARHGEF16 mRNA (PMID 36331819)
- [perfluorooctane sulfonic acid co-treated with Inulin] results in decreased expression of ARHGEF17 mRNA (PMID 36331819)
- [perfluorooctane sulfonic acid co-treated with Pectins] results in decreased expression of ARHGEF18 mRNA (PMID 36331819)
- [perfluorooctane sulfonic acid co-treated with Cellulose] results in decreased expression of ARHGEF19 mRNA (PMID 36331819)
- [perfluorooctane sulfonic acid co-treated with Cellulose] results in increased expression of ARHGEF2 mRNA (PMID 36331819)
- [perfluorooctane sulfonic acid co-treated with Cellulose] results in decreased expression of ARHGEF26 mRNA (PMID 36331819)
- [perfluorooctane sulfonic acid co-treated with Cellulose] results in increased expression of ARHGEF39 mRNA (PMID 36331819)
- [perfluorooctane sulfonic acid co-treated with Cellulose] results in increased expression of ARHGEF5 mRNA (PMID 36331819)
- [perfluorooctane sulfonic acid co-treated with Cellulose] results in increased expression of ARHGEF7 mRNA (PMID 36331819)
- [perfluorooctane sulfonic acid co-treated with Inulin] results in increased expression of ARHGEF7 mRNA (PMID 36331819)
- [perfluorooctane sulfonic acid co-treated with Pectins] results in increased expression of ARHGEF7 mRNA (PMID 36331819)
- [perfluorooctane sulfonic acid co-treated with Cellulose] results in decreased expression of ARID1A mRNA (PMID 36331819)
- [perfluorooctane sulfonic acid co-treated with Inulin] results in decreased expression of ARID1A mRNA (PMID 36331819)
- [perfluorooctane sulfonic acid co-treated with Cellulose] results in decreased expression of ARID3A mRNA (PMID 36331819)
- [perfluorooctane sulfonic acid co-treated with Cellulose] results in decreased expression of ARID3B mRNA (PMID 36331819)
- [perfluorooctane sulfonic acid co-treated with Inulin] results in decreased expression of ARID4A mRNA (PMID 36331819)
- [perfluorooctane sulfonic acid co-treated with Cellulose] results in decreased expression of ARIH2 mRNA (PMID 36331819)
- [perfluorooctane sulfonic acid co-treated with Cellulose] results in decreased expression of ARL1 mRNA (PMID 36331819)
- [perfluorooctane sulfonic acid co-treated with Inulin] results in decreased expression of ARL1 mRNA (PMID 36331819)
- [perfluorooctane sulfonic acid co-treated with Pectins] results in increased expression of ARL13B mRNA (PMID 36331819)
